Mta1 (MGI:MGI:2150037)
Organism: Mus musculus
Type: Gene Ontology causal activity model

Annotated activities:
- Mta1 has protein binding; input Hdac1 [PMID 16462733]
- Mta1 has protein binding; input Rbbp7 [PMID 11836251]
- Mta1 has protein binding; input Hdac2 [PMID 11836251]
- Mta1 has protein binding; input Mbd3 [PMID 16462733]
- Mta1 has protein binding; input Mta2 [PMID 16462733]
- Mta1 has protein binding; input Sh3gl3 [PMID 15978591]
- Mta1 has protein binding; input Sall1 [PMID 11836251]
Other statements:
- Mta1 (located in cytoplasm) [PMID 15978591]
- Mta1 (located in nucleus (part of 4-8 cell stage embryo; part of early embryonic cell (metazoa))) [PMID 20720167]
- Mta1 (located in nucleus (part of early embryonic cell (metazoa); part of 1-cell stage embryo)) [PMID 20720167]
- Mta1 (located in nucleus (part of early embryonic cell (metazoa); part of 2-cell stage embryo)) [PMID 20720167]
- Mta1 (located in nucleus (part of embryo; part of early embryonic cell (metazoa))) [PMID 20720167]
- Mta1 (located in nucleus) [PMID 16462733]
- Mta1 (part of NuRD complex) [PMID 16462733]